ARG1: innate immunity interactions
Curated in InnateDB. Organism: Homo sapiens.

BMI1 interacts with ARG1 (physical association). coimmunoprecipitation, epithelial cell, prostate gland, PMID 24457600; affinity chromatography technology, PMID 24457600
EZH2 interacts with ARG1 (physical association). anti bait coimmunoprecipitation, epithelial cell, prostate gland, PMID 24457600; affinity chromatography technology, PMID 24457600
FLOT1 physically interacts with ARG1 (physical interaction). pull down, PMID 17113085
SUZ12 interacts with ARG1 (physical association). anti bait coimmunoprecipitation, epithelial cell, prostate gland, PMID 24457600; affinity chromatography technology, PMID 24457600